Ligand: LGI2
Organism: Homo sapiens
Protein name: Leucine-rich repeat LGI family member 2

Receptors in cell-cell communication lists:
ADAM23 (Disintegrin and metalloproteinase domain-containing protein 23): listed by ConnectomeDB2025, LIANA consensus, NicheNet v2, connectomeDB2020; secreted ligand; inferred from the human pair; PMID 21829378
ADAM22 (Disintegrin and metalloproteinase domain-containing protein 22): listed by ConnectomeDB2025, LIANA consensus, connectomeDB2020; secreted ligand; inferred from the human pair; PMID 21829378
ADAM11 (Disintegrin and metalloproteinase domain-containing protein 11): listed by ConnectomeDB2025, connectomeDB2020; secreted ligand; inferred from the human pair; PMID 20220021